Lipid IV(A) biosynthesis in Acinetobacter baumannii (strain AB307-0294)

Class: Glycolipid biosynthesis

Sub-pathway: lipid IV(A) from (3R)-3-hydroxytetradecanoyl-[acyl-carrier-protein] and UDP-N-acetyl-alpha-D-glucosamine
Step 2 of 6: UDP-3-O-acyl-N-acetylglucosamine deacetylase, gene lpxC (ABBFA_000151), UniProt B7GV79, EC 3.5.1.108
  a UDP-3-O-[(3R)-3-hydroxyacyl]-N-acetyl-alpha-D-glucosamine + H2O = a UDP-3-O-[(3R)-3-hydroxyacyl]-alpha-D-glucosamine + acetate [RHEA:67816]
  Cofactors: Zn(2+)
  Evidence for the pathway: by sequence model
